Organism: Salmonella paratyphi A (strain ATCC 9150 / SARB42)

Member: Bifunctional polymyxin resistance protein ArnA, gene arnA (SPA0564), UniProt Q5PNA6, EC 2.1.2.13, 1.1.1.305
  UDP-alpha-D-glucuronate + NAD(+) = UDP-beta-L-threo-pentopyranos-4-ulose + CO2 + NADH [RHEA:24702]
  UDP-4-amino-4-deoxy-beta-L-arabinose + (6R)-10-formyltetrahydrofolate = UDP-4-deoxy-4-formamido-beta-L-arabinose + (6S)-5,6,7,8-tetrahydrofolate + H(+) [RHEA:24706]
  Evidence for the pathway: by sequence model
Member: UDP-4-amino-4-deoxy-L-arabinose--oxoglutarate aminotransferase, gene arnB (SPA0566), UniProt Q5PNA4, EC 2.6.1.87
  UDP-4-amino-4-deoxy-beta-L-arabinose + 2-oxoglutarate = UDP-beta-L-threo-pentopyranos-4-ulose + L-glutamate [RHEA:24710]
  Cofactors: pyridoxal 5'-phosphate
  Function: Catalyzes the conversion of UDP-4-keto-arabinose (UDP-Ara4O) to UDP-4-amino-4-deoxy-L-arabinose (UDP-L-Ara4N). The modified arabinose is attached to lipid A and is required for resistance to polymyxin and cationic antimicrobial peptides.
  Evidence for the pathway: by sequence model
Member: Undecaprenyl-phosphate 4-deoxy-4-formamido-L-arabinose transferase, gene arnC (SPA0565), UniProt Q5PNA5, EC 2.4.2.53
  UDP-4-deoxy-4-formamido-beta-L-arabinose + di-trans,octa-cis-undecaprenyl phosphate = 4-deoxy-4-formamido-alpha-L-arabinopyranosyl di-trans,octa-cis-undecaprenyl phosphate + UDP [RHEA:27722]
  Location: Cell inner membrane; Multi-pass membrane protein
  Function: Catalyzes the transfer of 4-deoxy-4-formamido-L-arabinose from UDP to undecaprenyl phosphate. The modified arabinose is attached to lipid A and is required for resistance to polymyxin and cationic antimicrobial peptides.
  Evidence for the pathway: by sequence model
Member: Probable 4-deoxy-4-formamido-L-arabinose-phosphoundecaprenol deformylase ArnD, gene arnD (SPA0563), UniProt Q5PNA7, EC 3.5.1.n3
  4-deoxy-4-formamido-alpha-L-arabinopyranosyl di-trans,octa-cis-undecaprenyl phosphate + H2O = 4-amino-4-deoxy-alpha-L-arabinopyranosyl di-trans,octa-cis-undecaprenyl phosphate + formate [RHEA:27734]
  Evidence for the pathway: by sequence model
Member: Probable 4-amino-4-deoxy-L-arabinose-phosphoundecaprenol flippase subunit ArnE, gene arnE (SPA0561), UniProt Q5PNA9
  Location: Cell inner membrane; Multi-pass membrane protein
  Function: Translocates 4-amino-4-deoxy-L-arabinose-phosphoundecaprenol (alpha-L-Ara4N-phosphoundecaprenol) from the cytoplasmic to the periplasmic side of the inner membrane.
  Evidence for the pathway: by sequence model
Member: Probable 4-amino-4-deoxy-L-arabinose-phosphoundecaprenol flippase subunit ArnF, gene arnF (SPA0560), UniProt Q5PNB0
  Location: Cell inner membrane; Multi-pass membrane protein
  Function: Translocates 4-amino-4-deoxy-L-arabinose-phosphoundecaprenol (alpha-L-Ara4N-phosphoundecaprenol) from the cytoplasmic to the periplasmic side of the inner membrane.
  Evidence for the pathway: by sequence model
Member: 2-dehydro-3-deoxyphosphooctonate aldolase, gene kdsA (SPA1101), UniProt Q5PNK8, EC 2.5.1.55
  D-arabinose 5-phosphate + phosphoenolpyruvate + H2O = 3-deoxy-alpha-D-manno-2-octulosonate-8-phosphate + phosphate [RHEA:14053]
  Location: Cytoplasm
  Evidence for the pathway: by sequence model
Member: 3-deoxy-manno-octulosonate cytidylyltransferase, gene kdsB (SPA1810), UniProt Q5PGF5, EC 2.7.7.38
  3-deoxy-alpha-D-manno-oct-2-ulosonate + CTP = CMP-3-deoxy-beta-D-manno-octulosonate + diphosphate [RHEA:23448]
  Location: Cytoplasm
  Evidence for the pathway: by sequence model

Pathway: lipopolysaccharide biosynthesis (bacterial outer membrane biogenesis) in Salmonella paratyphi A (strain ATCC 9150 / SARB42).
